Pathway: S-adenosyl-L-methionine biosynthesis
Organism: Helicobacter pylori (strain HPAG1)

Class: Amino-acid biosynthesis

Sub-pathway: S-adenosyl-L-methionine from L-methionine
Step 1 of 1: S-adenosylmethionine synthase, gene metK (HPAG1_0191), UniProt Q1CUW4, EC 2.5.1.6
  L-methionine + ATP + H2O = S-adenosyl-L-methionine + phosphate + diphosphate [RHEA:21080]
  Cofactors: Mg(2+), K(+)
  Location: Cytoplasm
  Evidence for the pathway: by sequence model
